Organism: Brucella suis biovar 1 (strain 1330)

Sub-pathway: malonyl-CoA from acetyl-CoA
Step 1 of 1: Acetyl-coenzyme A carboxylase carboxyl transferase subunit alpha, gene accA (BR2032), UniProt Q8FY57, EC 2.1.3.15
  N(6)-carboxybiotinyl-L-lysyl-[protein] + acetyl-CoA = N(6)-biotinyl-L-lysyl-[protein] + malonyl-CoA [RHEA:54728]
  Location: Cytoplasm
  Evidence for the pathway: by sequence model
Step 1 of 1: Acetyl-coenzyme A carboxylase carboxyl transferase subunit beta, gene accD (BR2107), UniProt Q8FXY7, EC 2.1.3.15
  N(6)-carboxybiotinyl-L-lysyl-[protein] + acetyl-CoA = N(6)-biotinyl-L-lysyl-[protein] + malonyl-CoA [RHEA:54728]
  Location: Cytoplasm
  Function: Component of the acetyl coenzyme A carboxylase (ACC) complex. Biotin carboxylase (BC) catalyzes the carboxylation of biotin on its carrier protein (BCCP) and then the CO(2) group is transferred by the transcarboxylase to acetyl-CoA to form malonyl-CoA.
  Evidence for the pathway: by sequence model

Pathway: malonyl-CoA biosynthesis (lipid metabolism) in Brucella suis biovar 1 (strain 1330).
